Caption: BCAAs metabolic cycle and related signaling pathways. BCAAs enter the cell via transporters and are metabolized by BCAT1 or BCAT2, generating branched-chain keto acids (BCKAs). These BCKAs are then processed by the BCKDH complex, which consists of three subunits: E1, E2, and E3. The catalytic efficiency of BCKDH depends on its phosphorylation status, regulated by BCKDK and PPM1K. BCKDK phosphorylates E1α to inhibit BCKDH, while PPM1K dephosphorylates the same site to activate BCKDH. Ultimately, acetyl-CoA is produced, entering the TCA cycle. Metabolites generated during this process may be associated with tumor development, immune evasion, therapeutic resistance, and the tumor microenvironment
Paper: BCAA metabolism in cancer progression and therapy resistance: The balance between fuel and cell signaling. Yi Zhou, et al. Front Pharmacol. 2025;16(NA). PMC12116492, F1
Pathway figure: BCAAs metabolic cycle and related signaling pathways
